Curated chemical-gene interactions, Comparative Toxicogenomics Database
Organism: Homo sapiens

The compound results in decreased activity of protein:
- CYP2E1 (PMID 21336516)

The compound results in increased expression of protein:
- CYP2E1 (PMID 8074729)

Interactions in context:
- the compound inhibits the reaction [ADH1A protein results in increased oxidation of Ethanol] (PMID 21167143)
- the compound inhibits the reaction [ADH1B protein results in increased oxidation of Ethanol] (PMID 21167143)
- the compound inhibits the reaction [ADH1C protein results in increased oxidation of Ethanol] (PMID 21167143)
- the compound inhibits the reaction [ADH4 protein results in increased oxidation of Ethanol] (PMID 21167143)
- the compound inhibits the reaction [ADH7 protein results in increased oxidation of Ethanol] (PMID 21167143)
- the compound inhibits the reaction [Carbon Tetrachloride inhibits the reaction [CYP2E1 protein results in increased oxidation of 4-nitrophenol]] (PMID 8531136)
- the compound inhibits the reaction [Carbon Tetrachloride results in increased degradation of CYP2E1 protein] (PMID 8531136)
- the compound inhibits the reaction [Cycloheximide results in increased degradation of CYP2E1 protein] (PMID 9143349)
- the compound inhibits the reaction [CYP2E1 protein affects the metabolism of 2,6-xylidine metabolite] (PMID 11409937)
- the compound inhibits the reaction [CYP2E1 protein results in increased chemical synthesis of 6-hydroxychlorzoxazone] (PMID 21915887)
- the compound inhibits the reaction [CYP2E1 protein results in increased metabolism of Chlorzoxazone] (PMID 21915887)
- the compound inhibits the reaction [[CYP2E1 protein results in increased metabolism of Ethanol] which results in increased abundance of Reactive Oxygen Species] (PMID 18845238)
- [the compound results in decreased activity of CYP2E1 protein] which results in decreased metabolism of vinyl fluoride (PMID 9073601)
- the compound inhibits the reaction [propylene dichloride results in increased phosphorylation of H2AX protein] (PMID 28300663)
- the compound inhibits the reaction [Ethanol results in decreased expression of HAMP mRNA] (PMID 16737972)
- the compound inhibits the reaction [Ethanol results in increased expression of and affects the localization of ITPR1 protein] (PMID 17241155)
- the compound inhibits the reaction [Acetaminophen results in decreased activity of LDHA protein] (PMID 38042273)
- the compound inhibits the reaction [Ethanol results in decreased expression of OPRK1 mRNA] (PMID 17934066)
- the compound inhibits the reaction [Ethanol results in decreased expression of PDYN mRNA] (PMID 17934066)
- the compound inhibits the reaction [Ethanol results in decreased expression of PENK mRNA] (PMID 17934066)
- the compound inhibits the reaction [Ethanol results in decreased expression of POMC mRNA] (PMID 17934066)
- the compound inhibits the reaction [Ethanol inhibits the reaction [Rosiglitazone results in increased activity of PPARG protein]] (PMID 17030193)

Effects on cell and tissue processes:
- the compound inhibits the reaction [Acetaminophen results in increased cell death], in Hepatocytes, Cells, Cultured (PMID 29739258)
- the compound results in increased lactate dehydrogenase activity, in Liver (PMID 16208625)
- the compound inhibits the reaction [Cisplatin results in increased positive regulation of cell death], in Kidney, Cell Line (PMID 40323313)
- the compound inhibits the reaction [propylene dichloride results in increased reactive oxygen species biosynthetic process], in Hepatocytes, Cell Line (PMID 28300663)
- the compound inhibits the reaction [[NAD results in increased xenobiotic metabolic process] which results in increased oxidation of (1-(5-hydropentyl)indol-3-yl)-(1-naphthyl)methanone], in Liver, Cytosol (PMID 27421777)
- the compound results in decreased xenobiotic metabolic process, in Sf9 Cells (PMID 33253783)
- [the compound results in decreased xenobiotic metabolic process] which results in decreased metabolism of Meloxicam, in Sf9 Cells (PMID 33253783)
- [[the compound results in decreased xenobiotic metabolic process] which results in decreased metabolism of Meloxicam] which results in decreased chemical synthesis of Pyruvaldehyde, in Sf9 Cells (PMID 33253783)
- [the compound results in decreased xenobiotic metabolic process] which results in decreased metabolism of sudoxicam, in Sf9 Cells (PMID 33253783)
- [[the compound results in decreased xenobiotic metabolic process] which results in decreased metabolism of sudoxicam] which results in decreased chemical synthesis of Glyoxal, in Sf9 Cells (PMID 33253783)

Compound: Fomepizole (MeSH D000077604)
